10 reactions in ModelSEED biochemistry, ordered through shared intermediates.

1. H2O + Lycopene <=> Rhodopin
  lycopene hydro-lyase (1-hydroxy-1,2-dihydrolycopene-forming), rxn07350; EC 4.2.1.131; dG'0 -1.6 +/- 0.5 kcal/mol (eQuilibrator)
2. Rhodopin + Acceptor <=> 1'-Hydroxy-gamma-carotene + Donor-H2
  RXN-10644.c, rxn20997
3. H2O + 1'-Hydroxy-gamma-carotene <=> 4 H+ + plectaniaxanthin
  RXN-10645.c, rxn20998
4. H2O + plectaniaxanthin <=> 2 H+ + Myxol
  RXN-10646.c, rxn20999; dG'0 -0.2 +/- 0.5 kcal/mol (eQuilibrator)
5. L-Fucose + Myxol <=> H2O + myxol-2' fucoside
  RXN-10647.c, rxn21000; dG'0 2.5 +/- 0.6 kcal/mol (eQuilibrator)
6. Myxol + GDP-beta-L-fucose <=> GDP + H+ + myxol-2' fucoside
  unnamed reaction, rxn47537; dG'0 -2.6 +/- 0.6 kcal/mol (eQuilibrator)
7. O2 + 2 H+ + Myxocoxanthin + 2 Reduced-ferredoxins <=> H2O + plectaniaxanthin + 2 Oxidized-ferredoxins
  unnamed reaction, rxn43799
8. O2 + H+ + plectaniaxanthin + NADH-P-OR-NOP <=> H2O + Myxol + NAD-P-OR-NOP
  unnamed reaction, rxn45765
9. 2 Oxidized-ferredoxins <=> 2 Reduced-ferredoxins
  unnamed reaction, rxn45368
10. Rhodopin => 1'-Hydroxy-gamma-carotene
  unnamed reaction, rxn42260

These steps belong to the MetaCyc pathway myxol-2' fucoside biosynthesis.
Classes: C40 Carotenoid Biosynthesis; Tetraterpenoid Biosynthesis; Carotenoid Biosynthesis; Terpenoid Biosynthesis; Secondary Metabolite Biosynthesis